Ligand: PCDHB7
Organism: Homo sapiens
Protein name: Protocadherin beta-7

Receptors in cell-cell communication lists:
PCDHB7 (Protocadherin beta-7): listed by CellChatDB v2, ConnectomeDB2025; PCDH signalling; cell-cell contact; inferred from the human pair; PMID 35253643, 32694982, 25171406